Bazzani2012 - Genome scale networks of P.falciparum and human hepatocyte (BioModels MODEL1206070000) (part 6 of 9)

Organism: Homo sapiens; Plasmodium falciparum
Publication: PMID 22937810
Annotated as: GO:0040008

Bazzani2012 - Genome scale networks of P.falciparum and human hepatocyte
This model is described in the article:
Network-based assessment of the selectivity of metabolic drug targets in Plasmodium falciparum with respect to human liver metabolism.
Bazzani S, Hoppe A, Holzhütter HG.
BMC Syst Biol. 2012 Aug 31;6(1):118. PMID: 2937810
Abstract:
ABSTRACT:
BACKGROUND: The search for new drug targets for antibiotics against Plasmodium falciparum, a major cause of human deaths, is a pressing scientific issue, as multiple resistance strains spread rapidly. Metabolic network-based analyses may help to identify those parasite's essential enzymes whose homologous counterparts in the human host cells are either absent, non-essential or relatively less essential. RESULTS:
Using the well-curated metabolic networks PlasmoNet of the parasite Plasmodium falciparum and HepatoNet1 of the human hepatocyte, the selectivity of 48 experimental antimalarial drug targets was analyzed. Applying in silico gene deletions, 24 of these drug targets were found to be perfectly selective, in that they were essential for the parasite but non-essential for the human cell. The selectivity of a subset of enzymes, that were essential in both models, was evaluated with the reduced fitness concept. It was, then, possible to quantify the reduction in functional fitness of the two networks under the progressive inhibition of the same enzymatic activity. Overall, this in silico analysis provided a selectivity ranking that was in line with numerous in vivo and in vitro observations. CONCLUSIONS:
Genome-scale models can be useful to depict and quantify the effects of enzymatic inhibitions on the impaired production of biomass components. From the perspective of a host-pathogen metabolic interaction, an estimation of the drug targets-induced consequences can be beneficial for the development of a selective anti-parasitic drug.

392. R01063_c: NADP+ [cytosol] + Orthophosphate [cytosol] + (2R)-2-Hydroxy-3-(phosphonooxy)-propanal [cytosol] <=> NADPH [cytosol] + H+ [cytosol] + 3-Phospho-D-glyceroyl phosphate [cytosol]
393. R01063_m: Orthophosphate [mitochondrion] + NADP+ [mitochondrion] + (2R)-2-Hydroxy-3-(phosphonooxy)-propanal [mitochondrion] <=> NADPH [mitochondrion] + 3-Phospho-D-glyceroyl phosphate [mitochondrion] + H+ [mitochondrion]
394. R01066_c: 2-Deoxy-D-ribose 5-phosphate <=> (2R)-2-Hydroxy-3-(phosphonooxy)-propanal [cytosol] + Acetaldehyde
395. R01067_c: (2R)-2-Hydroxy-3-(phosphonooxy)-propanal [cytosol] + D-Fructose 6-phosphate [cytosol] <=> D-Erythrose 4-phosphate [cytosol] + D-Xylulose 5-phosphate
396. R01068_c: D-Fructose 1,6-bisphosphate <=> Glycerone phosphate [cytosol] + (2R)-2-Hydroxy-3-(phosphonooxy)-propanal [cytosol]
397. R01072_a: 5-Phosphoribosylamine + Pyrophosphate [apicoplast] + L-Glutamate [apicoplast] <=> 5-Phospho-alpha-D-ribose 1-diphosphate [apicoplast] + L-Glutamine [apicoplast] + H2O [apicoplast]
398. R01082_c: (S)-Malate [cytosol] <=> H2O [cytosol] + Fumarate [cytosol]
399. R01082_m: (S)-Malate [mitochondrion] <=> Fumarate [mitochondrion] + H2O [mitochondrion]
400. R01083_c: N6-(1,2-Dicarboxyethyl)-AMP <=> AMP [cytosol] + Fumarate [cytosol]
401. R01088_a: NAD+ [apicoplast] + H2O [apicoplast] + L-Leucine [apicoplast] <=> NADH [apicoplast] + 4-Methyl-2-oxopentanoate [apicoplast] + H+ [apicoplast] + NH3 [apicoplast]
402. R01092_c: D-Galactose [cytosol] + ATP [cytosol] <=> ADP [cytosol] + D-Galactose 1-phosphate
403. R01130_c: NAD+ [cytosol] + H2O [cytosol] + IMP [cytosol] <=> Xanthosine 5'-phosphate [cytosol] + H+ [cytosol] + NADH [cytosol]
404. R01132_c: Pyrophosphate [cytosol] + IMP [cytosol] <=> 5-Phospho-alpha-D-ribose 1-diphosphate [cytosol] + Hypoxanthine [cytosol]
405. R01135_c: GTP [cytosol] + L-Aspartate [cytosol] + IMP [cytosol] <=> GDP [cytosol] + Orthophosphate [cytosol] + N6-(1,2-Dicarboxyethyl)-AMP
406. R01137_c: ATP [cytosol] + dADP [cytosol] <=> ADP [cytosol] + dATP [cytosol]
407. R01138_a: dATP [apicoplast] + Pyruvate [apicoplast] <=> dADP [apicoplast] + Phosphoenolpyruvate [apicoplast]
408. R01138_c: Pyruvate [cytosol] + dATP [cytosol] <=> Phosphoenolpyruvate [cytosol] + dADP [cytosol]
409. R01152_c: N-Carbamoylputrescine + H2O [cytosol] <=> CO2 [cytosol] + NH3 [cytosol] + Putrescine [cytosol]
410. R01159_a: L-Histidine [apicoplast] + S-Adenosyl-L-methionine [apicoplast] <=> S-Adenosyl-L-homocysteine [apicoplast] + N(pi)-Methyl-L-histidine [apicoplast]
411. R01159_m: L-Histidine [mitochondrion] + S-Adenosyl-L-methionine [mitochondrion] <=> N(pi)-Methyl-L-histidine [mitochondrion] + S-Adenosyl-L-homocysteine [mitochondrion]
412. R01177_c: Acetyl-CoA [cytosol] + Butanoyl-CoA <=> CoA [cytosol] + 3-Oxohexanoyl-CoA
413. R01185_c: Inositol 1-phosphate + H2O [cytosol] <=> myo-Inositol + Orthophosphate [cytosol]
414. R01195_a: Reduced ferredoxin [apicoplast] + NADP+ [apicoplast] <=> Oxidized ferredoxin [apicoplast] + H+ [apicoplast] + NADPH [apicoplast]
415. R01195_m: Reduced ferredoxin [mitochondrion] + NADP+ [mitochondrion] <=> NADPH [mitochondrion] + H+ [mitochondrion] + Oxidized ferredoxin [mitochondrion]
416. R01201_c: ATP [cytosol] + N-Acetyl-D-glucosamine [cytosol] <=> N-Acetyl-D-glucosamine 6-phosphate + ADP [cytosol]
417. R01210_m: 3-Methyl-2-oxobutanoic acid + CoA [mitochondrion] + NAD+ [mitochondrion] <=> NADH [mitochondrion] + CO2 [mitochondrion] + 2-Methylpropanoyl-CoA + H+ [mitochondrion]
418. R01218_c: 5,10-Methylenetetrahydrofolate [cytosol] + NAD+ [cytosol] <=> 5,10-Methenyltetrahydrofolate [cytosol] + H+ [cytosol] + NADH [cytosol]
419. R01220_c: 5,10-Methylenetetrahydrofolate [cytosol] + NADP+ [cytosol] <=> NADPH [cytosol] + 5,10-Methenyltetrahydrofolate [cytosol] + H+ [cytosol]
420. R01221_c: Tetrahydrofolate [cytosol] + Glycine [cytosol] + NAD+ [cytosol] <=> 5,10-Methylenetetrahydrofolate [cytosol] + H+ [cytosol] + CO2 [cytosol] + NH3 [cytosol] + NADH [cytosol]
421. R01221_m: Glycine [mitochondrion] + NAD+ [mitochondrion] + Tetrahydrofolate [mitochondrion] <=> NH3 [mitochondrion] + NADH [mitochondrion] + CO2 [mitochondrion] + H+ [mitochondrion] + 5,10-Methylenetetrahydrofolate [mitochondrion]
422. R01224_c: 5-Methyltetrahydrofolate + NADP+ [cytosol] <=> 5,10-Methylenetetrahydrofolate [cytosol] + NADPH [cytosol] + H+ [cytosol]
423. R01229_c: Pyrophosphate [cytosol] + GMP [cytosol] <=> 5-Phospho-alpha-D-ribose 1-diphosphate [cytosol] + Guanine [cytosol]
424. R01230_c: ATP [cytosol] + Xanthosine 5'-phosphate [cytosol] + NH3 [cytosol] <=> GMP [cytosol] + Pyrophosphate [cytosol] + AMP [cytosol]
425. R01231_c: L-Glutamine [cytosol] + ATP [cytosol] + H2O [cytosol] + Xanthosine 5'-phosphate [cytosol] <=> GMP [cytosol] + Pyrophosphate [cytosol] + AMP [cytosol] + L-Glutamate [cytosol]
426. R01232_c: P1,P4-Bis(5'-guanosyl) tetraphosphate + H2O [cytosol] <=> GTP [cytosol] + GMP [cytosol]
427. R01234_c: H2O [cytosol] + 3',5'-Cyclic GMP <=> GMP [cytosol]
428. R01248_c: NAD+ [cytosol] + L-Proline [cytosol] <=> (S)-1-Pyrroline-5-carboxylate + H+ [cytosol] + NADH [cytosol]
429. R01251_c: NADP+ [cytosol] + L-Proline [cytosol] <=> (S)-1-Pyrroline-5-carboxylate + NADPH [cytosol] + H+ [cytosol]
430. R01256_m: CoA [mitochondrion] + ATP [mitochondrion] + (S)-Malate [mitochondrion] <=> Orthophosphate [mitochondrion] + (3S)-3-Carboxy-3-hydroxypropanoyl-CoA + ADP [mitochondrion]
431. R01257_m: FAD [mitochondrion] + (S)-Malate [mitochondrion] <=> Oxaloacetate [mitochondrion] + FADH2 [mitochondrion]
432. R01268_c: H2O [cytosol] + Nicotinamide [cytosol] <=> Nicotinate [cytosol] + NH3 [cytosol]
433. R01270_c: Nicotinamide D-ribonucleotide + H2O [cytosol] <=> Nicotinamide [cytosol] + D-Ribose 5-phosphate [cytosol]
434. R01280_a: CoA [apicoplast] + Hexadecanoic acid [apicoplast] + ATP [apicoplast] <=> AMP [apicoplast] + Pyrophosphate [apicoplast] + Palmitoyl-CoA [apicoplast]
435. R01280_c: CoA [cytosol] + ATP [cytosol] + Hexadecanoic acid [cytosol] <=> Pyrophosphate [cytosol] + AMP [cytosol] + Palmitoyl-CoA [cytosol]
436. R01281_c: L-Serine [cytosol] + Palmitoyl-CoA [cytosol] <=> CoA [cytosol] + CO2 [cytosol] + 3-Dehydrosphinganine [cytosol]
437. R01290_c: L-Homocysteine [cytosol] + L-Serine [cytosol] <=> L-Cystathionine + H2O [cytosol]
438. R01302_c: Pyruvate [cytosol] + 4-Hydroxybenzoate [cytosol] <=> Chorismate
439. R01312_c: H2O [cytosol] + Phosphatidylcholine [cytosol] <=> 1,2-Diacyl-sn-glycerol [cytosol] + Choline phosphate
440. R01315_c: H2O [cytosol] + Phosphatidylcholine [cytosol] <=> 1-Acyl-sn-glycero-3-phosphocholine [cytosol] + Fatty acid [cytosol]
441. R01321_c: 1,2-Diacyl-sn-glycerol [cytosol] + CDP-choline <=> Phosphatidylcholine [cytosol] + CMP [cytosol]
442. R01325_m: Citrate <=> cis-Aconitate + H2O [mitochondrion]
443. R01326_c: D-Mannose + ATP [cytosol] <=> ADP [cytosol] + D-Mannose 6-phosphate
444. R01351_c: 1-Acylglycerol + H2O [cytosol] <=> Fatty acid [cytosol] + Glycerol [cytosol]
445. R01354_c: Propanoate + ATP [cytosol] <=> Pyrophosphate [cytosol] + Propinol adenylate
446. R01359_c: Acetate + Acetoacetyl-CoA [cytosol] <=> Acetyl-CoA [cytosol] + Acetoacetate
447. R01397_a: L-Aspartate [apicoplast] + Carbamoyl phosphate [apicoplast] <=> N-Carbamoyl-L-aspartate [apicoplast] + Orthophosphate [apicoplast]
448. R01397_c: Carbamoyl phosphate [cytosol] + L-Aspartate [cytosol] <=> N-Carbamoyl-L-aspartate [cytosol] + Orthophosphate [cytosol]
449. R01398_a: L-Ornithine [apicoplast] + Carbamoyl phosphate [apicoplast] <=> L-Citrulline [apicoplast] + Orthophosphate [apicoplast]
450. R01398_c: L-Ornithine [cytosol] + Carbamoyl phosphate [cytosol] <=> Orthophosphate [cytosol] + L-Citrulline [cytosol]
451. R01416_c: Agmatine + H2O [cytosol] <=> N-Carbamoylputrescine + NH3 [cytosol]
452. R01468_c: ATP [cytosol] + Ethanolamine [cytosol] <=> ADP [cytosol] + Ethanolamine phosphate
453. R01470_c: H2O [cytosol] + sn-glycero-3-Phosphoethanolamine [cytosol] <=> sn-Glycerol 3-phosphate [cytosol] + Ethanolamine [cytosol]
454. R01496_c: Sphingosine + Acyl-CoA [cytosol] <=> CoA [cytosol] + N-Acylsphingosine [cytosol]
455. R01497_c: UDP-glucose [cytosol] + N-Acylsphingosine [cytosol] <=> UDP [cytosol] + Glucosylceramide
456. R01503_c: N-Acylsphingosine [cytosol] + CDP-ethanolamine <=> Ceramide phosphoethanolamine + CMP [cytosol]
457. R01512_c: 3-Phospho-D-glycerate + ATP [cytosol] <=> ADP [cytosol] + 3-Phospho-D-glyceroyl phosphate [cytosol]
458. R01518_c: 2-Phospho-D-glycerate <=> 3-Phospho-D-glycerate
459. R01528_c: 6-Phospho-D-gluconate + NADP+ [cytosol] <=> NADPH [cytosol] + D-Ribulose 5-phosphate [cytosol] + H+ [cytosol] + CO2 [cytosol]
460. R01529_c: D-Ribulose 5-phosphate [cytosol] <=> D-Xylulose 5-phosphate
461. R01547_m: dAMP [mitochondrion] + ATP [mitochondrion] <=> dADP [mitochondrion] + ADP [mitochondrion]
462. R01560_c: H2O [cytosol] + Adenosine [cytosol] <=> Inosine [cytosol] + NH3 [cytosol]
463. R01561_c: Orthophosphate [cytosol] + Adenosine [cytosol] <=> alpha-D-Ribose 1-phosphate + Adenine [cytosol]
464. R01621_c: Orthophosphate [cytosol] + D-Xylulose 5-phosphate <=> H2O [cytosol] + Acetyl phosphate + (2R)-2-Hydroxy-3-(phosphonooxy)-propanal [cytosol]
465. R01624_a: Acetyl-CoA [apicoplast] + Acyl-carrier protein [apicoplast] <=> CoA [apicoplast] + Acetyl-[acyl-carrier protein] [apicoplast]
466. R01625_a: CoA [apicoplast] + Apo-[acyl-carrier-protein] <=> Adenosine 3',5'-bisphosphate + Acyl-carrier protein [apicoplast]
467. R01626_a: Acyl-carrier protein [apicoplast] + Malonyl-CoA <=> CoA [apicoplast] + Malonyl-[acyl-carrier protein] [apicoplast]
468. R01641_c: (2R)-2-Hydroxy-3-(phosphonooxy)-propanal [cytosol] + D-Sedoheptulose 7-phosphate <=> D-Ribose 5-phosphate [cytosol] + D-Xylulose 5-phosphate
469. R01644_c: 4-Hydroxybutanoic acid + NAD+ [cytosol] <=> Succinate semialdehyde + H+ [cytosol] + NADH [cytosol]
470. R01648_c: 2-Oxoglutarate [cytosol] + 4-Aminobutanoate <=> Succinate semialdehyde + L-Glutamate [cytosol]
471. R01651_m: CoA [mitochondrion] + NAD+ [mitochondrion] + 4-Methyl-2-oxopentanoate [mitochondrion] <=> NADH [mitochondrion] + 3-Methylbutanoyl-CoA [mitochondrion] + CO2 [mitochondrion] + H+ [mitochondrion]
472. R01655_c: 5,10-Methenyltetrahydrofolate [cytosol] + H2O [cytosol] <=> H+ [cytosol] + 10-Formyltetrahydrofolate
473. R01658_c: Isopentenyl diphosphate [cytosol] + Dimethylallyl diphosphate [cytosol] <=> Pyrophosphate [cytosol] + Geranyl diphosphate
474. R01665_a: ATP [apicoplast] + dCMP <=> ADP [apicoplast] + dCDP [apicoplast]
475. R01698_c: NAD+ [cytosol] + Dihydrolipoamide [cytosol] <=> H+ [cytosol] + Lipoamide [cytosol] + NADH [cytosol]
476. R01698_m: Dihydrolipoamide [mitochondrion] + NAD+ [mitochondrion] <=> Lipoamide [mitochondrion] + NADH [mitochondrion] + H+ [mitochondrion]
477. R01699_a: Pyruvate [apicoplast] + Enzyme N6-(lipoyl)lysine [apicoplast] <=> CO2 [apicoplast] + [Dihydrolipoyllysine-residue acetyltransferase]S-acetyldihydrolipoyllysine [apicoplast]
478. R01700_m: Enzyme N6-(lipoyl)lysine [mitochondrion] + 2-Oxoglutarate [mitochondrion] <=> [Dihydrolipoyllysine-residue succinyltransferase]S-succinyldihydrolipoyllysine + CO2 [mitochondrion]
479. R01701_m: Enzyme N6-(lipoyl)lysine [mitochondrion] + 3-Methyl-2-oxobutanoic acid <=> CO2 [mitochondrion] + [Dihydrolipoyllysine-residue (2-methylpropanoyl)transferase]S-(2-methylpropanoyl)dihydrolipoyllysine
480. R01702_m: Enzyme N6-(lipoyl)lysine [mitochondrion] + 4-Methyl-2-oxopentanoate [mitochondrion] <=> CO2 [mitochondrion] + [Dihydrolipoyllysine-residue (2-methylpropanoyl)transferase]S-(3-methylbutanoyl)dihydrolipoyllysine
481. R01706_a: Hexadecanoyl-[acp] [apicoplast] + H2O [apicoplast] <=> Hexadecanoic acid [apicoplast] + Acyl-carrier protein [apicoplast]
482. R01709_a: Oxygen [apicoplast] + Pyridoxal [apicoplast] + H2O [apicoplast] <=> 4-Pyridoxate + H2O2 [apicoplast]
483. R01712_c: Pyruvate [cytosol] + Pyridoxamine <=> L-Alanine [cytosol] + Pyridoxal [cytosol]
484. R01714_c: 5-O-(1-Carboxyvinyl)-3-phosphoshikimate <=> Orthophosphate [cytosol] + Chorismate
485. R01716_c: L-Glutamine [cytosol] + Chorismate <=> L-Glutamate [cytosol] + 4-Amino-4-deoxychorismate
486. R01724_c: Pyrophosphate [cytosol] + Nicotinate D-ribonucleotide <=> 5-Phospho-alpha-D-ribose 1-diphosphate [cytosol] + Nicotinate [cytosol]
487. R01737_c: ATP [cytosol] + D-Gluconic acid [cytosol] <=> 6-Phospho-D-gluconate + ADP [cytosol]
488. R01799_c: CTP [cytosol] + Phosphatidate [cytosol] <=> Pyrophosphate [cytosol] + CDP-diacylglycerol [cytosol]
489. R01800_a: CDP-diacylglycerol [apicoplast] + L-Serine [apicoplast] <=> Phosphatidylserine [apicoplast] + CMP [apicoplast]
490. R01800_c: L-Serine [cytosol] + CDP-diacylglycerol [cytosol] <=> Phosphatidylserine [cytosol] + CMP [cytosol]
491. R01800_m: CDP-diacylglycerol [mitochondrion] + L-Serine [mitochondrion] <=> Phosphatidylserine [mitochondrion] + CMP [mitochondrion]
492. R01801_c: sn-Glycerol 3-phosphate [cytosol] + CDP-diacylglycerol [cytosol] <=> Phosphatidylglycerophosphate + CMP [cytosol]
493. R01802_c: myo-Inositol + CDP-diacylglycerol [cytosol] <=> 1-Phosphatidyl-D-myo-inositol [cytosol] + CMP [cytosol]
494. R01811_c: N-Acetylneuraminate <=> Pyruvate [cytosol] + N-Acetyl-D-mannosamine
495. R01818_c: D-Mannose 6-phosphate <=> D-Mannose 1-phosphate
496. R01826_c: Phosphoenolpyruvate [cytosol] + H2O [cytosol] + D-Erythrose 4-phosphate [cytosol] <=> Orthophosphate [cytosol] + 2-Dehydro-3-deoxy-D-arabino-heptonate 7-phosphate
497. R01827_c: (2R)-2-Hydroxy-3-(phosphonooxy)-propanal [cytosol] + D-Sedoheptulose 7-phosphate <=> D-Erythrose 4-phosphate [cytosol] + D-Fructose 6-phosphate [cytosol]
498. R01829_c: D-Sedoheptulose 1,7-bisphosphate <=> D-Erythrose 4-phosphate [cytosol] + Glycerone phosphate [cytosol]
499. R01857_c: ATP [cytosol] + dGDP [cytosol] <=> dGTP [cytosol] + ADP [cytosol]
500. R01858_a: dGTP [apicoplast] + Pyruvate [apicoplast] <=> Phosphoenolpyruvate [apicoplast] + dGDP [apicoplast]
501. R01858_c: dGTP [cytosol] + Pyruvate [cytosol] <=> Phosphoenolpyruvate [cytosol] + dGDP [cytosol]
502. R01863_c: Inosine [cytosol] + Orthophosphate [cytosol] <=> Hypoxanthine [cytosol] + alpha-D-Ribose 1-phosphate
503. R01870_c: Orotidine 5'-phosphate + Pyrophosphate [cytosol] <=> 5-Phospho-alpha-D-ribose 1-diphosphate [cytosol] + Orotate [cytosol]
504. R01876_c: Uridine [cytosol] + Orthophosphate [cytosol] <=> alpha-D-Ribose 1-phosphate + Uracil [cytosol]
505. R01890_c: CTP [cytosol] + Choline phosphate <=> Pyrophosphate [cytosol] + CDP-choline
506. R01891_c: N-Acylsphingosine [cytosol] + CDP-choline <=> Sphingomyelin + CMP [cytosol]
507. R01900_m: Isocitrate <=> cis-Aconitate + H2O [mitochondrion]
508. R01909_c: ATP [cytosol] + Pyridoxine [cytosol] <=> Pyridoxine phosphate [cytosol] + ADP [cytosol]
509. R01920_c: S-Adenosylmethioninamine + Putrescine [cytosol] <=> Spermidine [cytosol] + 5'-Methylthioadenosine
510. R01931_m: Thiosulfate + Cyanide <=> Sulfite [mitochondrion] + Thiocyanate
511. R01933_m: CoA [mitochondrion] + NAD+ [mitochondrion] + 2-Oxoadipate <=> NADH [mitochondrion] + CO2 [mitochondrion] + Glutaryl-CoA [mitochondrion] + H+ [mitochondrion]
512. R01940_m: Enzyme N6-(lipoyl)lysine [mitochondrion] + 2-Oxoadipate <=> CO2 [mitochondrion] + S-Glutaryldihydrolipoamide [mitochondrion]
513. R01961_c: D-Glucosamine + ATP [cytosol] <=> D-Glucosamine 6-phosphate [cytosol] + ADP [cytosol]
514. R01977_m: NADP+ [mitochondrion] + (R)-3-Hydroxybutanoyl-CoA [mitochondrion] <=> Acetoacetyl-CoA [mitochondrion] + NADPH [mitochondrion] + H+ [mitochondrion]
515. R01993_c: H2O [cytosol] + (S)-Dihydroorotate [cytosol] <=> N-Carbamoyl-L-aspartate [cytosol]
516. R02000_c: NAD+ [cytosol] + Reduced rubredoxin <=> Oxidized rubredoxin + H+ [cytosol] + NADH [cytosol]
517. R02003_c: Isopentenyl diphosphate [cytosol] + Geranyl diphosphate <=> Pyrophosphate [cytosol] + trans,trans-Farnesyl diphosphate [cytosol]
518. R02017_c: H2O [cytosol] + Oxidized thioredoxin [cytosol] + dADP [cytosol] <=> Thioredoxin [cytosol] + ADP [cytosol]
519. R02018_c: dUDP [cytosol] + H2O [cytosol] + Oxidized thioredoxin [cytosol] <=> UDP [cytosol] + Thioredoxin [cytosol]
520. R02019_c: H2O [cytosol] + Oxidized thioredoxin [cytosol] + dGDP [cytosol] <=> GDP [cytosol] + Thioredoxin [cytosol]
521. R02023_c: H2O [cytosol] + Oxidized thioredoxin [cytosol] + dUTP [cytosol] <=> Thioredoxin [cytosol] + UTP [cytosol]
522. R02024_c: dCDP [cytosol] + H2O [cytosol] + Oxidized thioredoxin [cytosol] <=> Thioredoxin [cytosol] + CDP [cytosol]
523. R02027_c: H2O [cytosol] + Phosphatidylglycerol [cytosol] <=> sn-Glycerol 3-phosphate [cytosol] + 1,2-Diacyl-sn-glycerol [cytosol]
524. R02029_c: Phosphatidylglycerophosphate + H2O [cytosol] <=> Orthophosphate [cytosol] + Phosphatidylglycerol [cytosol]
525. R02030_c: CDP-diacylglycerol [cytosol] + Phosphatidylglycerol [cytosol] <=> Cardiolipin [cytosol] + CMP [cytosol]
526. R02030_m: Phosphatidylglycerol [mitochondrion] + CDP-diacylglycerol [mitochondrion] <=> Cardiolipin [mitochondrion] + CMP [mitochondrion]
527. R02035_c: H2O [cytosol] + D-Glucono-1,5-lactone 6-phosphate <=> 6-Phospho-D-gluconate
528. R02037_c: S-Adenosyl-L-methionine [cytosol] + Ethanolamine phosphate <=> S-Adenosyl-L-homocysteine [cytosol] + N-Methylethanolamine phosphate
529. R02038_c: CTP [cytosol] + Ethanolamine phosphate <=> Pyrophosphate [cytosol] + CDP-ethanolamine
530. R02052_c: Phosphatidylethanolamine [cytosol] + H2O [cytosol] <=> 1,2-Diacyl-sn-glycerol [cytosol] + Ethanolamine phosphate
531. R02053_c: Phosphatidylethanolamine [cytosol] + H2O [cytosol] <=> 1-Acyl-sn-glycero-3-phosphoethanolamine [cytosol] + Fatty acid [cytosol]
532. R02055_c: Phosphatidylserine [cytosol] <=> Phosphatidylethanolamine [cytosol] + CO2 [cytosol]
533. R02057_c: 1,2-Diacyl-sn-glycerol [cytosol] + CDP-ethanolamine <=> Phosphatidylethanolamine [cytosol] + CMP [cytosol]
534. R02058_c: Acetyl-CoA [cytosol] + D-Glucosamine 6-phosphate [cytosol] <=> N-Acetyl-D-glucosamine 6-phosphate + CoA [cytosol]
535. R02059_c: N-Acetyl-D-glucosamine 6-phosphate + H2O [cytosol] <=> Acetate + D-Glucosamine 6-phosphate [cytosol]
536. R02060_c: alpha-D-Glucosamine 1-phosphate <=> D-Glucosamine 6-phosphate [cytosol]
537. R02061_c: Isopentenyl diphosphate [cytosol] + trans,trans-Farnesyl diphosphate [cytosol] <=> Geranylgeranyl diphosphate [cytosol] + Pyrophosphate [cytosol]
538. R02086_c: N-Acetyl-D-glucosamine 6-phosphate <=> N-Acetyl-D-glucosamine 1-phosphate
539. R02087_c: N-Acetyl-D-glucosamine 6-phosphate <=> N-Acetyl-D-mannosamine 6-phosphate
540. R02090_c: ATP [cytosol] + dGMP <=> ADP [cytosol] + dGDP [cytosol]
541. R02092_a: dTDP [apicoplast] + H2O [apicoplast] <=> Orthophosphate [apicoplast] + dTMP [apicoplast]
542. R02093_c: ATP [cytosol] + dTDP [cytosol] <=> dTTP [cytosol] + ADP [cytosol]
543. R02093_m: ATP [mitochondrion] + dTDP [mitochondrion] <=> dTTP [mitochondrion] + ADP [mitochondrion]
544. R02094_c: ATP [cytosol] + dTMP [cytosol] <=> ADP [cytosol] + dTDP [cytosol]
545. R02095_a: H2O [apicoplast] + dTTP [apicoplast] <=> Orthophosphate [apicoplast] + dTDP [apicoplast]
546. R02098_a: dUMP [apicoplast] + ATP [apicoplast] <=> ADP [apicoplast] + dUDP [apicoplast]
547. R02098_c: ATP [cytosol] + dUMP [cytosol] <=> dUDP [cytosol] + ADP [cytosol]
548. R02100_c: H2O [cytosol] + dUTP [cytosol] <=> Pyrophosphate [cytosol] + dUMP [cytosol]
549. R02101_c: 5,10-Methylenetetrahydrofolate [cytosol] + dUMP [cytosol] <=> Dihydrofolate + dTMP [cytosol]
550. R02114_a: Phosphatidylcholine [apicoplast] + Sterol [apicoplast] <=> 1-Acyl-sn-glycero-3-phosphocholine [apicoplast] + Steryl ester
551. R02134_c: Thiamin [cytosol] + ATP [cytosol] <=> ADP [cytosol] + Thiamin monophosphate
552. R02142_c: Pyrophosphate [cytosol] + Xanthosine 5'-phosphate [cytosol] <=> 5-Phospho-alpha-D-ribose 1-diphosphate [cytosol] + Xanthine [cytosol]
553. R02147_c: Orthophosphate [cytosol] + Guanosine [cytosol] <=> alpha-D-Ribose 1-phosphate + Guanine [cytosol]
554. R02163_m: Ubiquinol [mitochondrion] + NAD+ [mitochondrion] <=> NADH [mitochondrion] + Ubiquinone [mitochondrion] + H+ [mitochondrion]
555. R02164_m: Ubiquinone [mitochondrion] + Succinate <=> Ubiquinol [mitochondrion] + Fumarate [mitochondrion]
556. R02196_a: NAD+ [apicoplast] + H2O [apicoplast] + L-Isoleucine [apicoplast] <=> NADH [apicoplast] + H+ [apicoplast] + (S)-3-Methyl-2-oxopentanoic acid [apicoplast] + NH3 [apicoplast]
557. R02222_a: Oxygen [apicoplast] + 2 H+ [apicoplast] + 2 Ferrocytochrome b5 [apicoplast] + Stearoyl-CoA [apicoplast] <=> Oleoyl-CoA [apicoplast] + 2 Ferricytochrome b5 [apicoplast] + H2O [apicoplast]
558. R02222_er: Oxygen [endoplasmic_reticulum] + Stearoyl-CoA [endoplasmic_reticulum] + 2 Ferrocytochrome b5 [endoplasmic_reticulum] + 2 H+ [endoplasmic_reticulum] <=> Oleoyl-CoA [endoplasmic_reticulum] + H2O [endoplasmic_reticulum] + 2 Ferricytochrome b5 [endoplasmic_reticulum]
559. R02235_c: NAD+ [cytosol] + Dihydrofolate <=> Folate [cytosol] + H+ [cytosol] + NADH [cytosol]
560. R02236_c: Dihydrofolate + NADP+ [cytosol] <=> NADPH [cytosol] + Folate [cytosol] + H+ [cytosol]
561. R02237_c: ATP [cytosol] + L-Glutamate [cytosol] + Dihydropteroate <=> Dihydrofolate + Orthophosphate [cytosol] + ADP [cytosol]
562. R02239_c: Phosphatidate [cytosol] + H2O [cytosol] <=> 1,2-Diacyl-sn-glycerol [cytosol] + Orthophosphate [cytosol]
563. R02240_a: 1,2-Diacyl-sn-glycerol [apicoplast] + ATP [apicoplast] <=> ADP [apicoplast] + Phosphatidate [apicoplast]
564. R02240_c: 1,2-Diacyl-sn-glycerol [cytosol] + ATP [cytosol] <=> Phosphatidate [cytosol] + ADP [cytosol]
565. R02241_c: Phosphatidate [cytosol] + CoA [cytosol] <=> 1-Acyl-sn-glycerol 3-phosphate [cytosol] + Acyl-CoA [cytosol]
566. R02251_c: CoA [cytosol] + Triacylglycerol <=> 1,2-Diacyl-sn-glycerol [cytosol] + Acyl-CoA [cytosol]
567. R02283_c: N-Acetylornithine + 2-Oxoglutarate [cytosol] <=> N-Acetyl-L-glutamate 5-semialdehyde + L-Glutamate [cytosol]
568. R02300_c: 5-Formyltetrahydrofolate [cytosol] <=> 5,10-Methenyltetrahydrofolate [cytosol] + H2O [cytosol]
569. R02300_m: 5-Formyltetrahydrofolate [mitochondrion] <=> 5,10-Methenyltetrahydrofolate [mitochondrion] + H2O [mitochondrion]
570. R02301_c: ATP [cytosol] + 5-Formyltetrahydrofolate [cytosol] <=> 5,10-Methenyltetrahydrofolate [cytosol] + Orthophosphate [cytosol] + ADP [cytosol]
571. R02322_c: Nicotinamide D-ribonucleotide + H2O [cytosol] <=> Nicotinate D-ribonucleotide + NH3 [cytosol]
572. R02323_c: Nicotinamide D-ribonucleotide + H2O [cytosol] <=> N-Ribosylnicotinamide + Orthophosphate [cytosol]
573. R02324_c: N-Ribosylnicotinamide + ATP [cytosol] <=> Nicotinamide D-ribonucleotide + ADP [cytosol]
574. R02325_c: dCTP [cytosol] + H2O [cytosol] <=> NH3 [cytosol] + dUTP [cytosol]
575. R02326_c: dCDP [cytosol] + ATP [cytosol] <=> dCTP [cytosol] + ADP [cytosol]
576. R02326_m: ATP [mitochondrion] + dCDP [mitochondrion] <=> ADP [mitochondrion] + dCTP [mitochondrion]
577. R02331_c: dUDP [cytosol] + ATP [cytosol] <=> ADP [cytosol] + dUTP [cytosol]
578. R02331_m: dUDP [mitochondrion] + ATP [mitochondrion] <=> ADP [mitochondrion] + dUTP [mitochondrion]
579. R02412_c: ATP [cytosol] + Shikimate <=> Shikimate 3-phosphate + ADP [cytosol]
580. R02413_c: NADP+ [cytosol] + Shikimate <=> 3-Dehydroshikimate + NADPH [cytosol] + H+ [cytosol]
581. R02422_c: H2O [cytosol] + Allantoate <=> Urea + (-)-Ureidoglycolate
582. R02433_c: 2-Oxoglutarate [cytosol] + L-Cysteate <=> 3-Sulfopyruvate + L-Glutamate [cytosol]
583. R02480_m: Cytochrome c [mitochondrion] <=> Heme [mitochondrion] + Apocytochrome c
584. R02484_c: Deoxyuridine [cytosol] + Orthophosphate [cytosol] <=> 2-Deoxy-D-ribose 1-phosphate + Uracil [cytosol]
585. R02485_c: Deoxycytidine + H2O [cytosol] <=> Deoxyuridine [cytosol] + NH3 [cytosol]
586. R02493_c: ATP [cytosol] + Pyridoxamine <=> Pyridoxamine phosphate + ADP [cytosol]
587. R02528_a: Methylglyoxal [apicoplast] + H+ [apicoplast] + NADPH [apicoplast] <=> Hydroxyacetone + NADP+ [apicoplast]
588. R02530_a: (R)-S-Lactoylglutathione [apicoplast] <=> Methylglyoxal [apicoplast] + Glutathione [apicoplast]
589. R02530_c: (R)-S-Lactoylglutathione [cytosol] <=> Methylglyoxal [cytosol] + Glutathione [cytosol]
590. R02541_c: H2O [cytosol] + Sphingomyelin <=> Choline phosphate + N-Acylsphingosine [cytosol]
591. R02556_c: H2O [cytosol] + Deoxyadenosine <=> NH3 [cytosol] + Deoxyinosine
592. R02568_c: D-Fructose 1-phosphate <=> D-Glyceraldehyde + Glycerone phosphate [cytosol]
593. R02569_a: Acetyl-CoA [apicoplast] + Enzyme N6-(dihydrolipoyl)lysine [apicoplast] <=> CoA [apicoplast] + [Dihydrolipoyllysine-residue acetyltransferase]S-acetyldihydrolipoyllysine [apicoplast]
594. R02569_m: Enzyme N6-(dihydrolipoyl)lysine [mitochondrion] + Acetyl-CoA [mitochondrion] <=> CoA [mitochondrion] + [Dihydrolipoyllysine-residue acetyltransferase]S-acetyldihydrolipoyllysine [mitochondrion]
595. R02570_m: Enzyme N6-(dihydrolipoyl)lysine [mitochondrion] + Succinyl-CoA [mitochondrion] <=> CoA [mitochondrion] + [Dihydrolipoyllysine-residue succinyltransferase]S-succinyldihydrolipoyllysine
596. R02571_m: Enzyme N6-(dihydrolipoyl)lysine [mitochondrion] + Glutaryl-CoA [mitochondrion] <=> CoA [mitochondrion] + S-Glutaryldihydrolipoamide [mitochondrion]
597. R02573_c: Tetrahydrofolate [cytosol] + Trimethylsulfonium <=> Dimethyl sulfide + 5-Methyltetrahydrofolate
598. R02590_c: CTP [cytosol] + N-Trimethyl-2-aminoethylphosphonate <=> CMP-N-trimethyl-2-aminoethylphosphonate + Pyrophosphate [cytosol]
599. R02596_a: Coniferyl alcohol [apicoplast] <=> Guaiacyl lignin [apicoplast]
600. R02596_m: Coniferyl alcohol [mitochondrion] <=> Guaiacyl lignin [mitochondrion]
601. R02619_c: 3-Sulfino-L-alanine + 2-Oxoglutarate [cytosol] <=> L-Glutamate [cytosol] + 3-Sulfinylpyruvate
602. R02654_c: 1-Phosphatidyl-D-myo-inositol [cytosol] + UDP-N-acetyl-D-glucosamine [cytosol] <=> UDP [cytosol] + N-Acetyl-D-glucosaminylphosphatidylinositol
603. R02662_m: Enzyme N6-(dihydrolipoyl)lysine [mitochondrion] + 2-Methylpropanoyl-CoA <=> CoA [mitochondrion] + [Dihydrolipoyllysine-residue (2-methylpropanoyl)transferase]S-(2-methylpropanoyl)dihydrolipoyllysine
604. R02705_c: ATP [cytosol] + N-Acetyl-D-mannosamine <=> N-Acetyl-D-mannosamine 6-phosphate + ADP [cytosol]
605. R02746_a: 1-Acyl-sn-glycero-3-phosphocholine [apicoplast] + H2O [apicoplast] <=> sn-glycero-3-Phosphocholine [apicoplast] + Fatty acid [apicoplast]
606. R02746_c: 1-Acyl-sn-glycero-3-phosphocholine [cytosol] + H2O [cytosol] <=> Fatty acid [cytosol] + sn-glycero-3-Phosphocholine [cytosol]
607. R02747_c: H2O [cytosol] + 2-Acyl-sn-glycero-3-phosphocholine [cytosol] <=> Fatty acid [cytosol] + sn-glycero-3-Phosphocholine [cytosol]
608. R02747_m: 2-Acyl-sn-glycero-3-phosphocholine [mitochondrion] + H2O [mitochondrion] <=> sn-glycero-3-Phosphocholine [mitochondrion] + Fatty acid [mitochondrion]
609. R02749_c: 2-Deoxy-D-ribose 1-phosphate <=> 2-Deoxy-D-ribose 5-phosphate
610. R02805_c: P1,P4-Bis(5'-xanthosyl) tetraphosphate + H2O [cytosol] <=> Xanthosine 5'-phosphate [cytosol] + XTP
611. R02814_a: Oleoyl-[acyl-carrier protein] [apicoplast] + H2O [apicoplast] <=> (9Z)-Octadecenoic acid [apicoplast] + Acyl-carrier protein [apicoplast]
612. R02869_c: Spermidine [cytosol] + S-Adenosylmethioninamine <=> Spermine + 5'-Methylthioadenosine
613. R02918_a: tRNA(Tyr) [apicoplast] + ATP [apicoplast] + L-Tyrosine [apicoplast] <=> AMP [apicoplast] + Pyrophosphate [apicoplast] + L-Tyrosyl-tRNA(Tyr) [apicoplast]
614. R02918_c: ATP [cytosol] + tRNA(Tyr) [cytosol] + L-Tyrosine [cytosol] <=> L-Tyrosyl-tRNA(Tyr) [cytosol] + Pyrophosphate [cytosol] + AMP [cytosol]
615. R02918_m: tRNA(Tyr) [mitochondrion] + L-Tyrosine [mitochondrion] + ATP [mitochondrion] <=> Pyrophosphate [mitochondrion] + L-Tyrosyl-tRNA(Tyr) [mitochondrion] + AMP [mitochondrion]
616. R02973_c: H2O [cytosol] + Pantetheine <=> Pantothenate [cytosol] + Cysteamine
617. R02978_c: NADP+ [cytosol] + Sphinganine <=> NADPH [cytosol] + H+ [cytosol] + 3-Dehydrosphinganine [cytosol]
618. R03005_c: ATP [cytosol] + Nicotinate D-ribonucleotide <=> Pyrophosphate [cytosol] + Deamino-NAD+
619. R03018_c: Pantothenate [cytosol] + ATP [cytosol] <=> ADP [cytosol] + D-4'-Phosphopantothenate
620. R03024_a: 4-Nitrophenyl phosphate [apicoplast] + H2O [apicoplast] <=> 4-Nitrophenol [apicoplast] + Orthophosphate [apicoplast]